Reactivation of the p90RSK–CDC25C pathway leads to bypass of the ganetespib induced G2/M arrest and mediates acquired resistance to ganetespib in KRAS mutant NSCLC
Reactivation of the p90RSK–CDC25C pathway leads to bypass of the ganetespib induced G2/M arrest and mediates acquired resistance to ganetespib in KRAS mutant NSCLC. Suman Chatterjee, et al. Mol Cancer Ther. ;16(8):1658-1668. PMC5544554, Figure 6

In KRAS mutant NSCLC, acquired resistance to ganetespib is initiated by hyperactivation of ERK, which in turn augments the expression of master switch, p90RSK. p90RSK hyperactivation then leads to hyperactivation of the mTOR pathways as well as induces G2/M progression via overexpressing and activation of CDC25C and subsequently its targets – Cyclin B1 and cdc2. Targeted inhibition of p90RSK or CDC25C induced synthetic lethality in GR cells. Based on these results, this model illustration proposes that combination of HSP90i, ganetespib with inhibitors of p90RSK (BI-D1870), or CDC25C (NSC-663284 or NSC-95397) may prevent ganetespib resistance and/or help overcome the resistance after single agent treatment.

Possible Homo sapiens genes, matched automatically to the figure's text: MAPK9, RPS6KA6, RPS6KA4, CDC25C, MAPK13, MAPK12, MAPK8, RPS6KA5, RPS6KA1, MAPK11, MAPK10, POLD1, MAPK1, RPS6KA3, MTOR, MAPK3, RPS6KA2, MAPK14
